Rationale for STING-targeted cancer immunotherapy
Rationale for STING-targeted cancer immunotherapy. Thaiz Rivera Vargas, et al. Eur J Cancer. ;75:86-97. PMC5362072, F2

STING-driven cytokine secretion can activate adaptive immunity and prevent tumor growthA) Tumor derived-DNA recognition by STING, leads to IFNα/β secretion by CD8α+ DC, increased cross-priming and T cell activation()B) DNA damage induced by carcinogens, such as azoxymethane (AOM) or dextran sulfate sodium (DSS), triggers activation of the STING signaling pathway, resulting in IL-18 and IL-1β cytokine expression and favoring wound repair and tumor growth control().
